Causal activity model. Organism: Mus musculus.

1. activity of Mims2 [mutant phenotype: PMID 39000360]
   occurs in: erythrocyte [PMID 39000360]
   is causally upstream of or within reactive oxygen species metabolic process [mutant phenotype: PMID 39000360]
2. activity of Mims2 [direct assay: PMID 39000360]
   occurs in: mitochondrion [PMID 39000360]
3. activity of Mims2 [mutant phenotype: PMID 39000360]
   is causally upstream of or within inflammatory response [mutant phenotype: PMID 39000360]
4. activity of Mims2 [direct assay: PMID 39000360]
   occurs in: erythroid lineage cell [PMID 39000360]
5. activity of Mims2 [mutant phenotype: PMID 39000360]
   is causally upstream of or within skin development [mutant phenotype: PMID 39000360]
6. activity of Mims2 [mutant phenotype: PMID 39000360]
   is causally upstream of or within spleen development [mutant phenotype: PMID 39000360]
7. activity of Mims2 [mutant phenotype: PMID 39000360]
   is causally upstream of or within immunoglobulin production [mutant phenotype: PMID 39000360]
8. activity of Mims2 [mutant phenotype: PMID 39000360]
   is causally upstream of or within erythrocyte differentiation [mutant phenotype: PMID 39000360]

Gene products: Mims2

Model: Fam210b mouse PMID:39000360